Caption: Model for membrane trafficking in the immune response to powdery mildew fungi. The papilla is made up of two layers, where the second extends into the encasement around the haustorium. The first and second layers are deposited by endosomal sorting complexes required for transport (ESCRT)‐independent and ESCRT‐dependent multivesicular body (MVB) pathways, respectively. Both layers contain extracellular vesicles (EVs) labelled by the syntaxin PEN1 in Arabidopsis and ROR2 in barley. In Arabidopsis, the second layer also contains SYP122‐labelled EVs. The ESCRT‐dependent pathway is in addition required for nucleotide‐binding leucine‐rich repeat (NLR)‐mediated hypersensitive reaction (HR) and targeted by Blumeria hordei effectors, CSEP0162 and CSEP0214
Paper: Entanglement of plant immunity and endomembrane trafficking revealed by plant–powdery mildew fungal interactions. Hans Thordal‐Christensen, et al. New Phytol. 2026 Feb 27;250(2). PMC13000970, F2
Pathway figure: Membrane trafficking in the immune response to powdery mildew fungi
